eftud2 (ZFIN:ZDB-GENE-040426-1569)
GO-CAM causal activity model. Organism: Danio rerio.

Annotated activities:
- eftud2 acts causally upstream of or within head development [mutant phenotype: PMID 26118977]
- eftud2 acts causally upstream of or within camera-type eye development [mutant phenotype: PMID 26118977]
- eftud2 acts causally upstream of or within mRNA splicing, via spliceosome [mutant phenotype: PMID 27899647]
- eftud2 acts causally upstream of or within neuron development [mutant phenotype: PMID 27899647]
- eftud2 acts causally upstream of or within regulation of neuron differentiation [mutant phenotype: PMID 27899647]